4',4'-dihydroxy-4,4'-diapolycopen-4-al (cpd32548) in ModelSEED biochemistry

formula C30H38O3, charge 0, mass 446.628; SMILES C\C(C=O)=C/C=C/C(C)=C/C=C/C(C)=C/C=C/C=C(C)/C=C/C=C(C)/C=C/C=C(\C)C(O)O; InChIKey BFKNLTDXNSSTJZ-KEFRQDFBSA-N

MetaCyc CPD-20455

Formed in:
- O2 + Donor-H2 + 4'-hydroxy-4,4'-diapolycopen-4-al <=> H2O + Acceptor + 4',4'-dihydroxy-4,4'-diapolycopen-4-al (rxn47556)
Consumed in:
- 4',4'-dihydroxy-4,4'-diapolycopen-4-al <=> H2O + 4,4'-Diapolycopenedial (rxn48431)